# UPK3B
Organism: Homo sapiens
Identifier: Q9BT76
Protein name: Uroplakin-3b

Regulation collected from pathway and interaction resources:
AR (Androgen receptor) regulates transcription of UPK3B [HTRIdb; PMID 20610535]

Intercellular roles and location: cell surface, intracellular, plasma membrane, transmembrane